Pathway: peptidoglycan biosynthesis
Organism: Caulobacter sp. (strain K31)

Class: Cell wall biogenesis

Member: D-alanine--D-alanine ligase, gene ddl (Caul_3660), UniProt B0T824, EC 6.3.2.4
  2 D-alanine + ATP = D-alanyl-D-alanine + ADP + phosphate + H(+) [RHEA:11224]
  Cofactors: Mg(2+), Mn(2+)
  Location: Cytoplasm
  Evidence for the pathway: by sequence model
Member: Phospho-N-acetylmuramoyl-pentapeptide-transferase, gene mraY (Caul_3670), UniProt B0T834, EC 2.7.8.13
  UDP-N-acetyl-alpha-D-muramoyl-L-alanyl-gamma-D-glutamyl-meso-2,6-diaminopimeloyl-D-alanyl-D-alanine + di-trans,octa-cis-undecaprenyl phosphate = di-trans,octa-cis-undecaprenyl diphospho-N-acetyl-alpha-D-muramoyl-L-alanyl-D-glutamyl-meso-2,6-diaminopimeloyl-D-alanyl-D-alanine + UMP [RHEA:28386]
  Cofactors: Mg(2+)
  Location: Cell inner membrane; Multi-pass membrane protein
  Function: Catalyzes the initial step of the lipid cycle reactions in the biosynthesis of the cell wall peptidoglycan: transfers peptidoglycan precursor phospho-MurNAc-pentapeptide from UDP-MurNAc-pentapeptide onto the lipid carrier undecaprenyl phosphate, yielding undecaprenyl-pyrophosphoryl-MurNAc-pentapeptide, known as lipid I.
  Evidence for the pathway: by sequence model
Member: UDP-N-acetylglucosamine 1-carboxyvinyltransferase, gene murA (Caul_3602), UniProt B0T791, EC 2.5.1.7
  phosphoenolpyruvate + UDP-N-acetyl-alpha-D-glucosamine = UDP-N-acetyl-3-O-(1-carboxyvinyl)-alpha-D-glucosamine + phosphate [RHEA:18681]
  Location: Cytoplasm
  Function: Cell wall formation. Adds enolpyruvyl to UDP-N-acetylglucosamine.
  Evidence for the pathway: by sequence model
Member: UDP-N-acetylenolpyruvoylglucosamine reductase, gene murB (Caul_3662), UniProt B0T826, EC 1.3.1.98
  UDP-N-acetyl-alpha-D-muramate + NADP(+) = UDP-N-acetyl-3-O-(1-carboxyvinyl)-alpha-D-glucosamine + NADPH + H(+) [RHEA:12248]
  Cofactors: FAD
  Location: Cytoplasm
  Evidence for the pathway: by sequence model
Member: UDP-N-acetylmuramate--L-alanine ligase, gene murC (Caul_3663), UniProt B0T827, EC 6.3.2.8
  UDP-N-acetyl-alpha-D-muramate + L-alanine + ATP = UDP-N-acetyl-alpha-D-muramoyl-L-alanine + ADP + phosphate + H(+) [RHEA:23372]
  Location: Cytoplasm
  Function: Cell wall formation.
  Evidence for the pathway: by sequence model
Member: UDP-N-acetylmuramoylalanine--D-glutamate ligase, gene murD (Caul_3669), UniProt B0T833, EC 6.3.2.9
  UDP-N-acetyl-alpha-D-muramoyl-L-alanine + D-glutamate + ATP = UDP-N-acetyl-alpha-D-muramoyl-L-alanyl-D-glutamate + ADP + phosphate + H(+) [RHEA:16429]
  Location: Cytoplasm
  Function: Cell wall formation. Catalyzes the addition of glutamate to the nucleotide precursor UDP-N-acetylmuramoyl-L-alanine (UMA).
  Evidence for the pathway: by sequence model
Member: Glutamate racemase, gene murI (Caul_4875), UniProt B0T549, EC 5.1.1.3
  L-glutamate = D-glutamate [RHEA:12813]
  Function: Provides the (R)-glutamate required for cell wall biosynthesis.
  Evidence for the pathway: by sequence model
